Pathway figure: Nitric Oxide in Plant Functioning: Metabolism, Signaling, and Responses to Infestation with Ecdysozoa Parasites
Paper: Nitric Oxide in Plant Functioning: Metabolism, Signaling, and Responses to Infestation with Ecdysozoa Parasites. Jakub Graska, et al. Biology (Basel). 2023 Jul;12(7):927. PMC10376146, F3

Caption: S-nitrosothiol generation pathways. (A) An interaction of thiolates (R-SH) with NO autooxidation products. Dinitrogen trioxide (N2O3) in the presence of a nucleophilic agent (other than water) and R-SH interaction leads to S-nitrosylation (R-SNO). (B) A radical pathway of R-SNO. An interaction between peroxinitrite (ONOO−) with R-SH or NO radicals with thiyl radicals (RS•) induces R-SNO. (C) R-SNO via ferric transnitrosation in haem proteins. The reduction of Fe3+ to Fe2+ during NO binding to heme group. (D) The generation of SNOs via ferric transnitrosation in cytochrome c. At low NO concentration, cytochrome c can bind reduced glutathione (GSH). This reaction is accompanied by a reversible ferric reduction and S-nitrosoglutathione (GSNO) synthesis.
